Chrysanthemal + NAD+ + H2O <=> Chrysanthemic acid + NADH + H+
KEGG reaction R13655

[Equation]
Chrysanthemal + NAD+ + H2O <=> Chrysanthemic acid + NADH + H+
